# S-adenosyl-L-methionine:Nalpha-methyl-L-histidine Nalpha-methyltransferase
KEGG reaction R10524

## Equation
S-Adenosyl-L-methionine + Nalpha-Methylhistidine <=> S-Adenosyl-L-homocysteine + N,N-Dimethylhistidine

## Compounds
  S-Adenosyl-L-methionine (C00019, C15H22N6O5S)
  S-Adenosyl-L-homocysteine (C00021, C14H20N6O5S)
  Nalpha-Methylhistidine (C03298, C7H11N3O2)
  N,N-Dimethylhistidine (C04259, C8H13N3O2)

## Substrate-product pairs
  S-Adenosyl-L-methionine / S-Adenosyl-L-homocysteine (RC00003)
  Nalpha-Methylhistidine / N,N-Dimethylhistidine (RC02136)

## Enzymes
  L-histidine Nalpha-methyltransferase (EC 2.1.1.44)

## Comment
  the second step of three-step reaction (see R01169, R10523+R10524+R04436)

## Cross-references
  RHEA: 38482
